Pathway: 3-deoxy-D-manno-octulosonate biosynthesis
Organism: Yersinia pseudotuberculosis serotype I (strain IP32953)

Class: Carbohydrate biosynthesis

Sub-pathway: 3-deoxy-D-manno-octulosonate from D-ribulose 5-phosphate
Step 2 of 3: 2-dehydro-3-deoxyphosphooctonate aldolase, gene kdsA (YPTB2009), UniProt Q66AX1, EC 2.5.1.55
  D-arabinose 5-phosphate + phosphoenolpyruvate + H2O = 3-deoxy-alpha-D-manno-2-octulosonate-8-phosphate + phosphate [RHEA:14053]
  Location: Cytoplasm
  Evidence for the pathway: by sequence model
